Pathway figure: Eugenol: A promising therapeutic terpenoid against ischemia-reperfusion injury
Paper: Eugenol: A promising therapeutic terpenoid against ischemia-reperfusion injury. Puneet Kaur Randhawa, et al. EXCLI J. 2026;25(NA). PMC12982868, F3
Possible Homo sapiens genes, matched automatically to the figure's text: PIK3CA, PIK3CB, PIK3CD, PIK3CG, PIK3R3, PIK3R4, PIK3R5, PIK3R6, PIK3R1, PIK3R2, AKT1, AKT2, AKT3, CASP1, CASP2, CASP4, CASP5, CASP6, CASP8, CASP9, CASP10, CASP12, CASP14, CASP3, CASP7, NFKB1, TNF, IL6, GABPA, NFE2L2, HMOX1, NOS2, ISYNA1

Caption: Attenuation of inflammation, apoptosis, and signaling pathway in eugenol-mediated protective effects against ischemia-reperfusion injury: Eugenol administration during ischemic conditions activates PI3/Akt signaling and results in preservation of mitochondrial membrane potential (MMP), which reduces the level of oxidative stress in the cells. The reduction in oxidative stress curbed the activation of inducible nitric oxide synthase (iNOS) and limited the production of NO and TNF-α. The reduction in TNF-α further failed to activate NF-κB, which led to reduced production of IL-6 and TNF-α. TNF-α reduction also reduced BAX activation and resulted in a reduction of apoptosis. The preservation of MMP reduced the level of caspase-3, Poly (ADP-ribose) and led to an overall reduction in apoptosis
